EC 1.14.99 (BRENDA)
MetaCyc pathways: 15-epi-lipoxin biosynthesis; 4-toluenecarboxylate degradation; 4-toluenesulfonate degradation I; aspirin triggered resolvin D biosynthesis; aspirin triggered resolvin E biosynthesis; brassinolide biosynthesis I; dimorphecolate biosynthesis; docosahexaenoate metabolites biosynthesis; gamma-coniciene and coniine biosynthesis; gossypetin metabolism; icosapentaenoate metabolites biosynthesis; juglone biosynthesis; lactucaxanthin biosynthesis; lutein biosynthesis; myxol-2' fucoside biosynthesis; rotenoid biosynthesis I; sesquiterpenoid phytoalexins biosynthesis; urate conversion to allantoin III
KEGG pathways: Biosynthesis of secondary metabolites; Brassinosteroid biosynthesis; Carotenoid biosynthesis; Microbial metabolism in diverse environments; Naphthalene degradation